Organism: Homo sapiens
Category: Protein Pathway

## Reactions
1. Adenosine triphosphate + L-Glutamic acid + tRNA(Glu) <=> Adenosine monophosphate + L-Glutamyl-tRNA(Glu) + Pyrophosphate; catalyst: Bifunctional glutamate/proline--tRNA ligase (EPRS1); EC 6.1.1.17; in Cytoplasm
2. Large 60S Ribosomal Subunit (Homo sapiens)_Small 40S Ribosomal Subunit (Homo sapiens)_mRNA (RPL28, RPL23, RPL37A, RPL10, RPLP2, RPL27, RPL30, RPL13, RPL36A, RPL17, RPLP0, RPL11, RPL29, RPL6, RPL23A, RPL12, RPL4, RPL41, RPL8, RPL19, RPL14, RPL35A, RPL10A, RPL13A, RPL38, RPL5, RPL7, RPL15, RPL3, RPLP1, RPL31, RPL34, RPL26, RPL18, RPL37, RPL9, RPL18A, RPL22, RPL36, RPL24, UBA52, RPL35, RPL32, RPL21, RPL7A, RPL27A, RPL39, RACK1, RPS6, RPS8, RPS20, RPS27, FAU, RPS11, RPS23, RPS29, RPS15A, RPS17, RPS26, RPS3, RPS14, RPS12, RPS19, RPSA, RPS24, RPS4X, RPS7, RPS16, RPS28, RPS15, RPS9, RPS10, RPS21, RPS13, RPS3A, RPS18, RPS5, RPS2, RPS25) + L-Glutamyl-tRNA(Glu) => L-Glutamyl-tRNA(Glu)_Large 60S Ribosomal Subunit (Homo sapiens)_Small 40S Ribosomal Subunit (Homo sapiens)_mRNA (RPL28, RPL23, RPL37A, RPL10, RPLP2, RPL27, RPL30, RPL13, RPL36A, RPL17, RPLP0, RPL11, RPL29, RPL6, RPL23A, RPL12, RPL4, RPL41, RPL8, RPL19, RPL14, RPL35A, RPL10A, RPL13A, RPL38, RPL5, RPL7, RPL15, RPL3, RPLP1, RPL31, RPL34, RPL26, RPL18, RPL37, RPL9, RPL18A, RPL22, RPL36, RPL24, UBA52, RPL35, RPL32, RPL21, RPL7A, RPL27A, RPL39, RACK1, RPS6, RPS8, RPS20, RPS27, FAU, RPS11, RPS23, RPS29, RPS15A, RPS17, RPS26, RPS3, RPS14, RPS12, RPS19, RPSA, RPS24, RPS4X, RPS7, RPS16, RPS28, RPS15, RPS9, RPS10, RPS21, RPS13, RPS3A, RPS18, RPS5, RPS2, RPS25); in Cytoplasm

## Linked pathways
Glutamate Metabolism (SMP0000072) via L-Glutamic acid

## Proteins
60S ribosomal protein L10 (RPL10, P27635); 60S ribosomal protein L10a (RPL10A, P62906); 60S ribosomal protein L11 (RPL11, P62913); 60S ribosomal protein L12 (RPL12, P30050); 60S ribosomal protein L13 (RPL13, P26373); 60S ribosomal protein L13a (RPL13A, P40429); 60S ribosomal protein L14 (RPL14, P50914); 60S ribosomal protein L15 (RPL15, P61313); 60S ribosomal protein L17 (RPL17, P18621); 60S ribosomal protein L18 (RPL18, Q07020); 60S ribosomal protein L18a (RPL18A, Q02543); 60S ribosomal protein L19 (RPL19, P84098); 60S ribosomal protein L21 (RPL21, P46778); 60S ribosomal protein L23 (RPL23, P62829); 60S ribosomal protein L23a (RPL23A, P62750); 60S ribosomal protein L24 (RPL24, P83731); 60S ribosomal protein L26 (RPL26, P61254); 60S ribosomal protein L27 (RPL27, P61353); 60S ribosomal protein L27a (RPL27A, P46776); 60S ribosomal protein L28 (RPL28, P46779); 60S ribosomal protein L3 (RPL3, P39023); 60S ribosomal protein L30 (RPL30, P62888); 60S ribosomal protein L31 (RPL31, P62899); 60S ribosomal protein L32 (RPL32, P62910); 60S ribosomal protein L34 (RPL34, P49207); 60S ribosomal protein L35 (RPL35, P42766); 60S ribosomal protein L41 (RPL41, P62945); 60S ribosomal protein L5 (RPL5, P46777); 60S ribosomal protein L6 (RPL6, Q02878); 60S ribosomal protein L35a (RPL35A, P18077); 60S ribosomal protein L36 (RPL36, Q9Y3U8); 60S ribosomal protein L36a (RPL36A, P83881); 60S ribosomal protein L37 (RPL37, P61927); 60S ribosomal protein L37a (RPL37A, P61513); 60S ribosomal protein L38 (RPL38, P63173); 60S ribosomal protein L39 (RPL39, P62891); 60S ribosomal protein L4 (RPL4, P36578); Ubiquitin-60S ribosomal protein L40 (UBA52, P62987); 60S ribosomal protein L7 (RPL7, P18124); 60S ribosomal protein L7a (RPL7A, P62424); 60S ribosomal protein L8 (RPL8, P62917); 60S ribosomal protein L9 (RPL9, P32969); 60S acidic ribosomal protein P0 (RPLP0, P05388); 60S acidic ribosomal protein P1 (RPLP1, P05386); 60S acidic ribosomal protein P2 (RPLP2, P05387); 40S ribosomal protein S13 (RPS13, P62277); 40S ribosomal protein S12 (RPS12, P25398); 40S ribosomal protein S11 (RPS11, P62280); 40S ribosomal protein S10 (RPS10, P46783); 40S ribosomal protein S30 (FAU, P62861); 40S ribosomal protein S16 (RPS16, P62249); 40S ribosomal protein S15a (RPS15A, P62244); 40S ribosomal protein S15 (RPS15, P62841); 40S ribosomal protein S14 (RPS14, P62263); 40S ribosomal protein S23 (RPS23, P62266); 40S ribosomal protein S27 (RPS27, P42677); 40S ribosomal protein S21 (RPS21, P63220); 40S ribosomal protein S20 (RPS20, P60866); 40S ribosomal protein S2 (RPS2, P15880); 40S ribosomal protein S19 (RPS19, P39019); 40S ribosomal protein S18 (RPS18, P62269); 40S ribosomal protein S17 (RPS17, P08708); 40S ribosomal protein S26 (RPS26, P62854); 40S ribosomal protein S25 (RPS25, P62851); 40S ribosomal protein S24 (RPS24, P62847); 40S ribosomal protein S6 (RPS6, P62753); 40S ribosomal protein S5 (RPS5, P46782); Receptor of activated protein C kinase 1 (RACK1, P63244); 40S ribosomal protein S4, X isoform (RPS4X, P62701); 40S ribosomal protein S3a (RPS3A, P61247); 40S ribosomal protein S3 (RPS3, P23396); 40S ribosomal protein S29 (RPS29, P62273); 40S ribosomal protein S28 (RPS28, P62857); 60S ribosomal protein L29 (RPL29, P47914); 60S ribosomal protein L22 (RPL22, P35268); Bifunctional glutamate/proline--tRNA ligase (EPRS1, P07814); 40S ribosomal protein S8 (RPS8, P62241); 40S ribosomal protein S7 (RPS7, P62081); 40S ribosomal protein SA (RPSA, P08865); 40S ribosomal protein S9 (RPS9, P46781)

## Metabolites
Adenosine monophosphate; Adenosine triphosphate; L-Glutamic acid; Pyrophosphate

## Summary
Protein synthesis is an essential life process that builds the important large amino acid macromolecules that function as enzymes, antibodies, and cellular structural components. Although synthesis begins with the transcription of DNA into RNA, this pathway depicts the reactions that occur during translation. Transcribed messenger RNA (mRNA), which contains the genetic code to direct protein synthesis, is transported out of the nucleus and becomes bound to ribosomes in the cytoplasm or endoplasmic reticulum. The amino acids required to assemble polypeptide chains are delivered to the ribosomes using transfer RNA (tRNA). Each tRNA molecule has both a binding site for a specific amino acid and a three-nucleotide sequence called the anticodon that forms three complementary base pairs with an mRNA codon. Charging or loading the appropriate amino acid onto its tRNA is carried out by an aminoacyl-tRNA synthetase (aaRS or ARS), also called tRNA-ligase. This enzyme catalyzes the esterification of an amino acid to one of all its compatible tRNAs to form an aminoacyl-tRNA. Each of the twenty amino acids has a corresponding aa-tRNA made by a specific aminoacyl-tRNA synthetase. Ribosomes match the anticodons of the charged tRNA molecules with successive codons of the mRNA. After a match is found, the ribosome transfers the amino acid from the matching tRNA onto the growing peptide chain via a reaction termed peptide condensation, and the tRNAs, no longer carrying amino acids, are released.

## References
PMID 12962325, PMID 8706699, PMID 15461802, PMID 14702039, PMID 10591208, PMID 8268230, PMID 11875025, PMID 7772601

Pathway: Protein Synthesis: Glutamic Acid (SMP0111864, PW112922)